Candidate Homo sapiens genes, from OCR of the figure and alias matching: RAD52, MCM8, DAPK2, DAPK1, DAPK3, CDK2, CDK1, CCNA2, TP73, BUB3, CCNE2, EP300, PLK3, ITCH, PLK1, CHEK1, RCHY1, PIN1, PALB2, BUB1, BRCA2, FGFR3, KRAS, HRAS, ARAF, BRAF, RASSF1, MAP2K1, MAP2K2, MAPK1, MAPK3, CIDEA, RPS6KA5, WWOX, UBE4B, TCF20, CDK5RAP1, CDK5, MAPK14

Caption: Activation schemes of KEGG Bladder cancer Main Pathway (a-c) and NCI p73 transcription factor network Pathway apoptosis and DNA repair (d-f) in experimental (ad), TCGA (be) and Syn2623706 (cf.) CRC samples. Color indicates log10-transformed ratio of mean gene expression values in patients with poor prognosis normalized on gene expression in patients with favorable prognosis. Bold margins indicate most strongly up/downregulated nodes. Patients were divided into poor and favorable prognosis groups by median survival for experimental and TCGA datasets. Because median survival was undefined for Syn2623706 dataset, poor and favorable prognosis was determined relatively median of survival time for non-censored patients
Paper: Personalized targeted therapy prescription in colorectal cancer using algorithmic analysis of RNA sequencing data. Maxim Sorokin, et al. BMC Cancer. 2022;22:1113. PMC9623986, F3
Pathway figure: Personalized targeted therapy prescription in colorectal cancer using algorithmic analysis of RNA sequencing data
